Drug: Fidrisertib (USAN/INN)
KEGG drug D12711

## Properties
- Formula: C31H42N6O4
- Exact mass: 562.3268
- Mol weight: 562.70

## Efficacy
- ALK2 protein activity inhibitor

## Targets
- ACVR1 (ALK2)

## Pathways of the targets
- Cytokine-cytokine receptor interaction (hsa04060)
- TGF-beta signaling pathway (hsa04350)
- Signaling pathways regulating pluripotency of stem cells (hsa04550)

## Classification
- Target-based classification of drugs > Protein kinases > Receptor serine/threonine kinases (RSTK) > TGFBR1 family > ACVR1 (ALK2)

## Comment
- Treatment of fibrodysplasia ossificans progressiva
- Chemical structure group: DG03275

## Cross-references
- CAS: 2141955-96-4
- PubChem: 497621124
